Protein_glycosylation
Type: phenotype
Organism: Homo sapiens
Identifier: SIGNOR-PH144

Curated causal relations that act on it:
GFPT1 (Glutamine--fructose-6-phosphate aminotransferase [isomerizing] 1) up-regulates Protein_glycosylation (phenotype) (indirect).
  Evidence (PMID 21310273; Homo sapiens): GFPT1 is the key enzyme of the hexosamine pathway yielding the amino sugar UDP-N-acetylglucosamine, an essential substrate for protein glycosylation.

NgBR/DHDDS complex (complex: DHDDS, NUS1) up-regulates Protein_glycosylation (phenotype) (indirect).
  Evidence (PMID 32817466; Homo sapiens): The enzyme, cis-prenyltransferase (cis-PTase), composed of two subunits, NgBR and DHDDS, is essential for protein glycosylation reactions in all higher eukaryotes. Here, we report the crystal structure of the human NgBR/DHDDS complex, which represents an atomic resolution structure for any heterodimeric cis-PTase. The crystal structure sheds light on how NgBR stabilizes DHDDS through dimerization, participates in the enzyme's active site through its C-terminal -RXG- motif, and how phospholipids markedly stimulate cis-PTase activity.

OST-A complex (complex: DDOST, RPN1, RPN2, OST4, STT3A, TMEM258, DAD1, OSTC) up-regulates Protein_glycosylation (phenotype).
  Evidence (PMID 31831667; Homo sapiens): Oligosaccharyltransferase (OST) catalyzes the transfer of a high-mannose glycan onto secretory proteins in the endoplasmic reticulum. Mammals express two distinct OST complexes that act in a cotranslational (OST-A) or posttranslocational (OST-B) manner. Here, we present high-resolution cryo-electron microscopy structures of human OST-A and OST-B. Although they have similar overall architectures, structural differences in the catalytic subunits STT3A and STT3B facilitate contacts to distinct OST subunits, DC2 in OST-A and MAGT1 in OST-B. In OST-A, interactions with TMEM258 and STT3A allow ribophorin-I to form a four-helix bundle that can bind to a translating ribosome, whereas the equivalent region is disordered in OST-B.

OST-B complex (complex: RPN1, RPN2, OST4, DDOST, TMEM258, DAD1, MLEC, STT3B, MAGT1) up-regulates Protein_glycosylation (phenotype).
  Evidence (PMID 31831667; Homo sapiens): Oligosaccharyltransferase (OST) catalyzes the transfer of a high-mannose glycan onto secretory proteins in the endoplasmic reticulum. Mammals express two distinct OST complexes that act in a cotranslational (OST-A) or posttranslocational (OST-B) manner. Here, we present high-resolution cryo-electron microscopy structures of human OST-A and OST-B. Although they have similar overall architectures, structural differences in the catalytic subunits STT3A and STT3B facilitate contacts to distinct OST subunits, DC2 in OST-A and MAGT1 in OST-B. In OST-A, interactions with TMEM258 and STT3A allow ribophorin-I to form a four-helix bundle that can bind to a translating ribosome, whereas the equivalent region is disordered in OST-B.

dolichyl beta-D-mannosyl phosphate (small molecule) up-regulates Protein_glycosylation (phenotype) (indirect).
  Evidence (PMID 21384228): Dolichol has a well defined role as a lipid carrier for the glycan precursor in the early stages of N‐linked protein glycosylation, which is assembled in the endoplasmic reticulum of all eukaryotic cells.